Possible Homo sapiens genes, matched automatically to the figure's text: WDTC1, MFAP1, RBM14, OFCC1, S100A6, PURG, PFAS, ACAT1

Caption: Relevant metabolic pathways. (A) Our present understanding of thiamine biosynthesis is illustrated. Where known, the enzyme responsible for each step is indicated. Dotted arrows represent biochemical reactions that have not been characterized. (B) The biosynthetic pathways contributing to coenzyme A synthesis are illustrated. Where relevant and known, the enzyme catalyzing each reaction is indicated.
Paper: Reduced Flux through the Purine Biosynthetic Pathway Results in an Increased Requirement for Coenzyme A in Thiamine Synthesis in Salmonella enterica Serovar Typhimurium. Michael Frodyma, et al. J Bacteriol. 2000 Jan;182(1):236-240. PMC94266, F1
Pathway figure: Relevant metabolic pathways
